RHEA:88395: decanoyl-CoA + L-tyrosine = N-(decanoyl)-L-tyrosine + CoA + H(+)

Left side:
- decanoyl-CoA [decanoyl-CoA(4−)]: CHEBI:61430; formula C31H50N7O17P3S, charge -4; SMILES CCCCCCCCCC(=O)SCCNC(=O)CCNC(=O)[C@H](O)C(C)(C)COP(=O)([O-])OP(=O)([O-])OC[C@H]1O[C@@H](n2cnc3c(N)ncnc32)[C@H](O)[C@@H]1OP(=O)([O-])[O-]
- L-tyrosine [L-tyrosine zwitterion]: CHEBI:58315; formula C9H11NO3, charge 0; SMILES [NH3+][C@@H](Cc1ccc(O)cc1)C(=O)[O-]
Right side:
- N-(decanoyl)-L-tyrosine [N-(decanoyl)-L-tyrosine(1-)]: CHEBI:747638; formula C19H28NO4, charge -1
- CoA [coenzyme A(4−)]: CHEBI:57287; formula C21H32N7O16P3S, charge -4; SMILES CC(C)(COP(=O)([O-])OP(=O)([O-])OC[C@H]1O[C@@H](n2cnc3c(N)ncnc32)[C@H](O)[C@@H]1OP(=O)([O-])[O-])[C@@H](O)C(=O)NCCC(=O)NCCS
- H(+) [hydron]: CHEBI:15378; formula H, charge 1; SMILES [H+]
Status: approved, chemically balanced.
Cross-references: MetaCyc RXN-25773
Specific form of: a fatty acyl-CoA + L-tyrosine = an N-(fatty acyl)-L-tyrosine + CoA + H(+) (RHEA:88235)

Literature: PMID:37328106, PMID:34099916
